Htr3a (MGI:MGI:96282)
Organism: Mus musculus
Type: Gene Ontology causal activity model

Annotated activities:
- Htr3a has serotonin binding [sequence orthology: PMID 7565620]
- Htr3a has serotonin-gated monoatomic cation channel activity [sequence orthology: PMID 7565620]